A mathematical model (Homo sapiens)


Species
- G3P: CHEBI:17138
- PYR: CHEBI:15361
- ATP: CHEBI:15422
- NADHm: CHEBI:16908
- NADHc: CHEBI:16908
- Vm
- Cam: CHEBI:29108

Rules and equations
- ACa = 1 + -1 * 1 / exp(Cam * 1 / KpCam)
- AD = MgADP * MgADP * 1 / (MgADP * MgADP + Kmadp * Kmadp)
- ADP = Ao + -ATP
- AT = Vm^hp * 1 / (Kmph^hp + Vm^hp)
- Cac = CaR + kACa * (ATP * 1 / ADP)^hCa * 1 / (KAD^hCa + (ATP * 1 / ADP)^hCa)
- DelJNCa = 1 + Ni^3 * 1 / KNaj^3 + Cam * 1 / KCaj + Ni^3 * Cam * 1 / (KNaj^3 * KCaj) + Nam^3 * 1 / KNaj^3 + Cac * 1 / KCaj + Nam^3 * Cac * 1 / (KNaj^3 * KCaj)
- FDe = NADHm * 1 / (KmNh + NADHm)
- FLNADc = NADHc * 1 / (Klnc + NADHc * 1 / NADc) * 1 / NADc
- FNADc = NADHc * 1 / (KTNc + NADHc * 1 / NADc) * 1 / NADc
- FPCa = 1 * 1 / (1 + u2 * (1 + u1 * 1 / (1 + Cam * 1 / KCam)^2))
- FPNAD = NADm * 1 / (KPNm + NADm * 1 / NADHm) * 1 / NADHm
- FPYR = PYR * 1 / (Kmpyr + PYR)
- FTe = (1 + kat * Vm) * 1 / (1 + kbt * Vm)
- JGlu = Vmglu * Glu^hgl * ATP * 1 / (Kmgl^hgl + Glu^hgl) * 1 / (KmATP + ATP)
- Jgpd = Vmgpd * G3P * NADc * 1 / (G3P + Kmg3p) * 1 / (KgNc + NADc * 1 / NADHc) * 1 / NADHc
- Jhl = (Plb + Plr) * exp(klp * Vm)
- Jhres = Vme * FTe * FDe
- JLDH = Vmldh * FLNADc * PYR * 1 / (KmLD + PYR)
- JNCa = Vmnc * (exp(0.5 * Vm * Ni^3 * Cam * 1 / (Tv * KNaj^3 * KCaj)) + -exp(-0.5 * Vm * Nam^3 * Cac * 1 / (Tv * KNaj^3 * KCaj))) * 1 / DelJNCa
- JO2 = 0.1 * Jhres
- Jph = Vmph * AD * AT * ACa
- JPYR = Vmpdh * FPNAD * FPCa * FPYR
- Jtnadh = Tnadh * FNADc * NADm * 1 / (KTNm + NADm * 1 / NADHm) * 1 / NADHm
- Juni = PCa * ZCa * Vm * (am * Cam * exp(-Vm * ZCa * 1 / Tv) + -ai * Cac) * 1 / Tv * 1 / (-1 + exp(-Vm * ZCa * 1 / Tv))
- MgADP = 0.055 * ADP
- NADc = Ntc + -NADHc
- NADm = Ntm + -NADHm
- d(G3P)/dt = (2 * JGlu + -Jgpd) * 1 / Vi + -kgpd * G3P
- d(PYR)/dt = (Jgpd + -JPYR + -JLDH) * 1 / (Vi + Vmmit)
- d(ATP)/dt = -(kATP + kATPCa * Cac) * ATP + (2 * JGlu + 0.231 * Jph) * 1 / Vi
- d(NADHm)/dt = (4.6 * JPYR + -0.1 * Jhres + Jtnadh) * 1 / Vmmit + -knadhm * NADHm
- d(NADHc)/dt = (Jgpd + -Jtnadh + -JLDH) * 1 / Vi + -knadhc * NADHc
- d(Vm)/dt = (Jhres + -Jph + -Jhl + -2 * Juni + -JNCa) * F * 1 / Cmit
- d(Cam)/dt = fm * (Juni + -JNCa) * 1 / Vmmit
- ID = ATP / ADP

Parameters
ai = 0.341; am = 0.2; Ao = 4000; ATP_init = 3700; Cac_init = 0.1; Cam_init = 0.2; CaR = 0.09; Cmit = 5200; F = 96480; fi = 0.01; fm = 0.0003; G3P_init = 30
Glu = 8; hCa = 4; hgl = 1.7; hp = 8; kACa = 0.25; KAD = 25; kat = -0.00492; kATP = 4e-05; kATPCa = 9e-05; kbt = -0.00443; kCaA = 30; KCaj = 8
KCam = 0.05; KgNc = 0.09; kgpd = 1e-05; Klnc = 1; klp = 0.0305; Kmadp = 20; KmATP = 500; Kmg3p = 200; Kmgl = 7; KmLD = 47.5; KmNh = 3000; Kmph = 131.4
Kmpyr = 47.5; knadhc = 0.0001; knadhm = 0.0001; KNaj = 8000; KpCam = 0.165; KPNm = 81; KTNc = 0.002; KTNm = 16.78; NADHc_init = 10; NADHm_init = 50; Nam = 5000; Ni = 10000
Ntc = 2000; Ntm = 2200; PCa = 0.004; Plb = 0.0012; Plr = 0.0012; PYR_init = 10; Tnadh = 0.05; Tv = 26.73; u1 = 1.5; u2 = 1.1; Vi = 0.53; Vm_init = 100
Vme = 22; Vmglu = 0.011; Vmgpd = 0.5; Vmldh = 1.2; Vmmit = 0.0144; Vmnc = 0.025; Vmpdh = 0.3; Vmph = 8; ZCa = 2

Initial assignments
- G3P = G3P_init
- PYR = PYR_init
- ATP = ATP_init
- NADHm = NADHm_init
- NADHc = NADHc_init
- Vm = Vm_init
- Cam = Cam_init

This is Fridlyand2010_GlucoseSensitivity_A (BioModels BIOMD0000000348).

Organism: Homo sapiens
Publication: PMID 20497556
Annotated as: GO:0061178, GO:0044342

This a model from the article:
Glucose sensing in the pancreatic beta cell: a computational systems analysis.
Fridlyand LE, Philipson LH.Theor Biol Med Model.2010 May 24;7:15. 20497556,
Abstract:
BACKGROUND:
Pancreatic beta-cells respond to rising blood glucose by increasing oxidative metabolism, leading to an increased ATP/ADP ratio in the cytoplasm. This leads to a closure of KATP channels, depolarization of the plasma membrane, influx of calcium and the eventual secretion of insulin. Such mechanism suggests that beta-cell metabolism should have a functional regulation specific to secretion, as opposed to coupling to contraction. The goal of this work is to uncover contributions of the cytoplasmic and mitochondrial processes in this secretory coupling mechanism using mathematical modeling in a systems biology approach. METHODS:
We describe a mathematical model of beta-cell sensitivity to glucose. The cytoplasmic part of the model includes equations describing glucokinase, glycolysis, pyruvate reduction, NADH and ATP production and consumption. The mitochondrial part begins with production of NADH, which is regulated by pyruvate dehydrogenase. NADH is used in the electron transport chain to establish a proton motive force, driving the F1F0 ATPase. Redox shuttles and mitochondrial Ca2+ handling were also modeled. RESULTS:
The model correctly predicts changes in the ATP/ADP ratio, Ca2+ and other metabolic parameters in response to changes in substrate delivery at steady-state and during cytoplasmic Ca2+ oscillations. Our analysis of the model simulations suggests that the mitochondrial membrane potential should be relatively lower in beta cells compared with other cell types to permit precise mitochondrial regulation of the cytoplasmic ATP/ADP ratio. This key difference may follow from a relative reduction in respiratory activity. The model demonstrates how activity of lactate dehydrogenase, uncoupling proteins and the redox shuttles can regulate beta-cell function in concert; that independent oscillations of cytoplasmic Ca2+ can lead to slow coupled metabolic oscillations; and that the relatively low production rate of reactive oxygen species in beta-cells under physiological conditions is a consequence of the relatively decreased mitochondrial membrane potential. CONCLUSION:
This comprehensive model predicts a special role for mitochondrial control mechanisms in insulin secretion and ROS generation in the beta cell. The model can be used for testing and generating control hypotheses and will help to provide a more complete understanding of beta-cell glucose-sensing central to the physiology and pathology of pancreatic beta-cells.
This model was taken from the Vcell MathModel directory and was converted to SBML